MNXR183101: reaction in the MetaNetX namespace

Reaction: di-trans,octa-cis-undecaprenyl diphosphate + (GlcNAc)1(MurNAc)1(*)1(D-Ala-D-Ala-Lys-gamma-D-Glu-Ala)1(PP-Und)1 = (GlcNAc)1(MurNAc)1(D-Ala-D-Ala-Lys-gamma-D-Glu-Ala)1(PP-Und)1
Not balanced or not checked.

The same reaction in each source database:
- ModelSEED rxn39637: (GlcNAc)1(MurNAc)1(D-Ala-D-Ala-Lys-gamma-D-Glu-Ala)1(PP-Und)1 = Bactoprenyl diphosphate + (GlcNAc)1(MurNAc)1(*)1(D-Ala-D-Ala-Lys-gamma-D-Glu-Ala)1(PP-Und)1
